Drosophila signaling pathways

Organism: Drosophila melanogaster
Source: Reactome R-DME-5252538; GO: signaling (GO:0023052)

Between 2008 and 2010 the Flybase project annotated a series of Drosophila signaling processes in the Reactome format and released them at fly.reactome.org. These process annotations, edited for compatibility with Reactome's current web display, data analysis, and overlay features, are now accessible here.

Sub-pathways:
- Planar Cell Polarity pathway
- Toll pathway
- Circadian Clock pathway
- JAK/STAT pathway
- Hippo/Warts pathway
- Insulin receptor mediated signaling
- Imd pathway
- Hedgehog pathway
- Wingless pathway

Participating genes (sub-pathways included) (210): 14-3-3epsilon, 14-3-3zeta, Akt, Apc, Apc2, Axn, CkIIalpha, CkIIbeta, CkIalpha, Cka, Clk, Cul1, Cul3, DAAM, Diap1, Diap2, Dif, Dredd, Dsor1, Dsp1, Fadd, Gcn5, Gug, HDAC1, IKKbeta, Ilp1, Ilp2, Ilp3, Ilp4, Ilp5, Ilp6, Ilp7, InR, Jra, MYPT-75D, Mbs, Mlc-c, Myd88, PDZ-GEF, PGRP-LC, PGRP-LE, Pdk1, Pdp1, Pi3K21B, Pi3K92E, Pka-C1, Pp1-13C, Pp1-87B, Pp1alpha-96A, Pp2A-29B, Prosalpha1, Prosalpha2, Prosalpha4, Prosalpha5, Prosalpha6, Prosalpha7, Prosbeta1, Prosbeta2, Prosbeta3, Prosbeta4, Prosbeta5, Prosbeta6, Prosbeta7, Pten, Ptp61F, Rac1, Raf, Ras85D, Rassf, Rel, Rheb, Rho1, RhoGAPp190, RhoGDI, RhoGEF2, Roc1a, Roc1b, Rok, RpL40, RpS27A, Rpn1, Rpn10, Rpn11, Rpn12, Rpn2, Rpn3, Rpn5, Rpn6, Rpn7, Rpn8, Rpn9, Rpt1, Rpt2, Rpt3, Rpt4, Rpt5, Rpt6, S6k, SPE, Sem1, SkpA, Spn27A, Src42A, Stat92E, Su(fu), Su(var)2-10, Tab2, Tak1, Thor, Tl, Tsc1, Ubi-p63E, Uch-L5, Uev1A, Usp14, Vang, arm, arr, ave, ben, boi, bsk, cact, chico, ci, cnk, cos, cry, cwo, cyc, dachs, dally, dco, dgo, disp, dl, dlp, dome, ds, dsh, eIF4E1, ea, eff, ex, flw, foxo, frtz, ft, fu, fy, fz, fz2, gd, gig, gish, gro, hep, hh, hop, hpo, hth, ihog, imd, in, jet, kay, ken, key, ksr, lft, lgs, mTor, mats, mnd, msn, mts, mwh, pan, par-1, per, pk, pll, ptc, puc, pygo, rasp, rdx, sav, sd, sgg, slmb, smo, snk, spz, sqh, stan, tim, tsh, tub, tws, upd1, upd2, upd3, vri, wdb, wek, wg, wts, yki, zip